TRIOBP (TRIO and F-actin binding protein)
Signalling relations curated in SPIKE. Organism: Homo sapiens.

- Interacts with: VIM (Y2H) [PMID 16169070, 17145710]